Oxidative inactivation of PTEN in immune responsiveness: Ischemia or inflammation can lead to elevated plasma cytokines, which stimulate myeloid cells to produce NOX2-derived ROS
Redox Regulation of PTEN by Reactive Oxygen Species: Its Role in Physiological Processes. Vu Hoang Trinh, et al. Antioxidants (Basel). 2024 Feb;13(2). PMC10886030, F3

Oxidative inactivation of PTEN in immune responsiveness: Ischemia or inflammation can lead to elevated plasma cytokines, which stimulate myeloid cells to produce NOX2-derived ROS. These ROS mediate the AKT signaling pathway by inhibiting PTEN and trigger granulopoiesis, promoting the proliferation and differentiation of immune cells. These cells engage in immune reactions while also contributing to anti-apoptosis and remodeling processes

Possible Homo sapiens genes, matched automatically to the figure's text: CSF3, IL6, TNF, CYBB, PTEN, AKT1, AKT2, AKT3, IK, DYRK3
